Model Exported from COBRA Toolbox (BioModels MODEL2408040004): Pantothenate and CoA biosynthesis
Organism: an unnamed organism
11 reactions and 8 genes.

reaction | equation | compartment | EC | gene rule | PMID
PANCOA1 | H2O + 3-Methyl-2-oxobutanoate + 5,10-Methylenetetrahydrofolate -> Tetrahydrofolate + 2-Dehydropantoate | cytoplasm | 2.1.2.11 | COBRAProtein303 [MELS_2168] | -
PANCOA2 | Hydron + NADPH + 2-Dehydropantoate <-> NADP+ + (R)-Pantoate | cytoplasm | 1.1.1.169 | COBRAProtein304 [MELS_0748] | -
PANCOA3 | Adenosine 5'-triphosphate + beta-Alanine + (R)-Pantoate -> Pyrophosphate + Adenosine 5'-monophosphate + Pantothenate | cytoplasm | 6.3.2.1 | COBRAProtein305 [MELS_0523] | -
PANCOA4 | Adenosine 5'-triphosphate + Pantothenate -> Adenosine 5'-diphosphate + D-4'-Phosphopantothenate | cytoplasm | 2.7.1.33 | COBRAProtein306 [MELS_0136] | -
PANCOA5 | L-Cysteine + Cytidine 5'-triphosphate + D-4'-Phosphopantothenate -> Pyrophosphate + Cytidine-5'-monophosphate + R-4'-Phosphopantothenoyl-L-cysteine | cytoplasm | 6.3.2.5 | COBRAProtein307 [MELS_1765] | -
PANCOA7 | R-4'-Phosphopantothenoyl-L-cysteine -> CO2 + Pantetheine 4'-phosphate | cytoplasm | 4.1.1.36 | COBRAProtein307 [MELS_1765] | -
PANCOA8 | Adenosine 5'-triphosphate + Pantetheine 4'-phosphate -> Pyrophosphate + Dephospho-CoA | cytoplasm | 2.7.7.3 | COBRAProtein308 [MELS_0950] | -
PANCOA9 | Adenosine 5'-triphosphate + Dephospho-CoA -> Adenosine 5'-diphosphate + CoA | cytoplasm | 2.7.1.24 | COBRAProtein309 [MELS_1396] | -
PANCOA10 | Adenosine 5'-triphosphate + D-Pantothenoyl-L-cysteine -> Adenosine 5'-diphosphate + R-4'-Phosphopantothenoyl-L-cysteine | cytoplasm | 2.7.1.33 | COBRAProtein306 [MELS_0136] | -
PANCOA11 | Adenosine 5'-triphosphate + Pantetheine -> Adenosine 5'-diphosphate + Pantetheine 4'-phosphate | cytoplasm | 2.7.1.33 | COBRAProtein306 [MELS_0136] | -
PANCOA13 | COA4PP + Apo-[acyl-carrier-protein] -> Adenosine 3',5'-bisphosphate + Acyl-carrier protein | cytoplasm | - | COBRAProtein310 [MELS_2093] | -

Genes: COBRAProtein303, COBRAProtein304, COBRAProtein305, COBRAProtein306, COBRAProtein307, COBRAProtein308, COBRAProtein309, COBRAProtein310